A KEGG ortholog group

## Reactions catalysed
* L-Tryptophan + 2 [Reduced NADPH---hemoprotein reductase] + 2 Oxygen <=> Indole-3-acetaldehyde oxime + 2 [Oxidized NADPH---hemoprotein reductase] + CO2 + 3 H2O (R08160)

## Pathways
* Glucosinolate biosynthesis (map00966)
* Metabolic pathways (map01100)
* Biosynthesis of secondary metabolites (map01110)
* 2-Oxocarboxylic acid metabolism (map01210)

## Modules
* Glucosinolate biosynthesis, tryptophan => glucobrassicin (M00370)

## Functional classification
* KEGG Orthology (KO) > Brite Hierarchies > Protein families: metabolism > Cytochrome P450
* Enzymes > 1. Oxidoreductases > 1.14  Acting on paired donors, with incorporation or reduction of molecular oxygen > 1.14.14  With reduced flavin or flavoprotein as one donor, and incorporation of one atom of oxygen into the other donor > 1.14.14.156  this ortholog
* Cytochrome P450 > Cytochrome P450, plant type > CYP79 family

This ortholog is tryptophan N-monooxygenase.
KEGG ortholog K11812
Symbol: CYP79B1_2
EC: 1.14.14.156

## Genes in model organisms
* Arabidopsis thaliana (thale cress): CYP79B2

## References
* Mikkelsen MD et al. Cytochrome P450 CYP79B2 from Arabidopsis catalyzes the conversion of tryptophan to indole-3-acetaldoxime, a precursor of indole glucosinolates and indole-3-acetic acid. J Biol Chem 275:33712-7 (2000) PMID:10922360 [CYP79B2]
* Naur P et al. CYP79B1 from Sinapis alba converts tryptophan to indole-3-acetaldoxime. Arch Biochem Biophys 409:235-41 (2003) PMID:12464264 [CYP79B5]
